ferric nitrilotriacetate
organism not stated, Comparative Toxicogenomics Database, MeSH C020326

Ferric nitrilotriacetate results in increased expression of mRNA:
- NOS2 (PMID 11340304)

Ferric nitrilotriacetate results in increased expression of protein:
- NOS2 (PMID 11340304)

Interactions in context:
- pyrrolidine dithiocarbamic acid inhibits the reaction [ferric nitrilotriacetate results in increased expression of NOS2 mRNA] (PMID 11340304)
- pyrrolidine dithiocarbamic acid inhibits the reaction [ferric nitrilotriacetate results in increased expression of NOS2 protein] (PMID 11340304)
